EC 4.6.1.2: guanylate cyclase (BRENDA) (part 15 of 20)
Reaction: GTP = 3',5'-cyclic GMP + diphosphate

Variants (continued):
- double mutants for gcy genes show defects in thermotaxis, triple mutants for the gcy genes show severe defects in thermotaxis but respond normally to odorants and NaCl, abnormal phenotype of the gcy triple mutants can be rescued by expression of any one of the three GCY proteins, gcy-8, gcy-18, and gcy-23. In the AFD neurons no defects in thermotaxis behaviors in gcy single mutants; Caenorhabditis elegans [Inada 2006]
- endothelial NO synthase and natriuretic peptide receptor-A knockout mice, sodium nitroprusside and atrial natriuretic peptide produce enhanced dose-dependent reductions in mean arterial blood pressure in endothelial NO synthase knockout mice. In natriuretic peptide receptor-A knockout mice, sodium nitroprusside produces a dose-dependent reduction in mean arterial blood pressure that is significantly higher than that in wild-type mice. Responsiveness to the cAMP-dependent vasodilator epoprostenol is similar in wild-type, endothelial NO synthase and natriuretic peptide receptor-A knockout animals. Atrial natriuretic peptide causes vasodilatation of the forearm resistance vasculature that is significantly higher in individuals lacking endothelium-derived NO; Mus musculus [Madhani 2006]
- generation of a mutant mouse with a targeted disruption of the GC-G gene Gucy2g, which shows no histologic abnormalities at baseline, but after I/R injury, elevations in serum creatinine and urea are attenuated in GC-G knockout mice compared with wild-type controls, and this correlated with less tubular disruption, less tubular cell apoptosis, and less caspase-3 activation, phenotype, overview. Direct transfer of a GC-G expression plasmid to the kidneys of GC-G-deficient mice results in a dramatically higher mortality after renal I/R injury; Mus musculus [Lin 2008]
- generation of an isozyme Gyc-89Da deficient mutant, reduced levels of cGMP in Gyc-89Da neurons have no effect on larval ecdysis or eclosion, but isozyme expression is necessary early in adult development to prevent eclosion, phenotype, overview; Drosophila melanogaster [Morton 2008]
- generation of an isozyme Gyc-89Db deficient mutant, reduced levels of cGMP in Gyc-89Db neurons have no effect on larval ecdysis or eclosion, but isozyme expression is necessary early in adult development to prevent eclosion, phenotype, overview; Drosophila melanogaster [Morton 2008]
- generation of sGCalpha1 subunit KO mice, that show abolished muscle relaxation after electric field stimulation more pronounced in female than in male KO mice; Mus musculus [Dhaese 2008b]
- identification of CT and GA polymorphisms in the 5'-flanking region and the promoter region that acts synergistically to affect the GC-A promoter, transcription activity of genotypes, overview; Homo sapiens [Usami 2008]
- mice deficient in isozyme GC-A show marked cardiac hypertrophy and fibrosis, which can be inhibited by both genetic and pharmacological blockade of type 1 angiotensin II receptors. The mutant mice show increased expression of atrial and brain natriuretic peptides, and increased systemic blood pressure and heart weight to body weight ratios compared to the wild-type mice, overview; Mus musculus [Zhang 2008]
- misexpression of a Gal4-VP16 induced gene or deletion of gene gucy2F leads to multiple defects including morphological defects and loss of forebrain neurons. Screening for gain-of-function mutants, method development for use in large-scale genetic screens in a vertebrate model organism, evaluation, overview. Increased cGMP in embryos with gucy2F overexpression; Danio rerio [Maddison 2009]
- mouse line lacking retGC-1, GCE null, light-induced transducin redistribution occurs faster in mice lacking ret-GC1, phenotype, overview; Mus musculus [Rosenzweig 2009]
- mutant sGCdeltacat with point mutation introduced in the catalytic site, loses catalytic activity, shows poor myosin localization at the back, but excellent localization of the sGC protein at the leading edge, where it enhances the probability that a new pseudopod is made in proximity to previous pseudopodia, resulting in a decrease of the degree of turning. Mutant sGCdeltaN with deletion of the N-terminal 877 amino acids, exhibits excellent cGMP formation and myosin localization in the back of the cell, but exhibits poor orientation at the leading edge; Dictyostelium discoideum [Veltman 2006]
- nociceptive behavior of mice deficient in NO-sensitive guanylyl cyclase, GC-KO mice fail to develop pain sensitization induced by intrathecal administration of drugs releasing NO or carbon monoxide, NO-, CO-, and cGMP-induced pain behavior in GC-KO mice, overview; Mus musculus [Schmidtko 2008]
- recombinant miniGC-C, comprising the exracellular enzyme domain, binds the heat-stable enterotoxin STp-(5-17) with high affinity, ligand binding and structure analysis, overview; Sus scrofa [Lauber 2009]
- the depletion of sGC by RNA interference fails to prevent Y-27632- and staurosporine-induced neurite outgrowth; Homo sapiens [Lee 2009]
- alpha1L211A (site-directed mutagenesis of the alpha1 subunit); Manduca sexta [Hu 2008]
- alpha1Y223A (site-directed mutagenesis); Manduca sexta [Hu 2008]
- C122A (site-directed mutagenesis of the aldosterone modification site, the mutant is insensitive to inhibition by aldosterone or H2O2); Bos taurus [Maron 2009]
- C238S (no change in cGMP production); Rattus norvegicus [Lamothe 2004]
- C243S (no change in cGMP production); Rattus norvegicus [Lamothe 2004]
- C594D (no 1-benzyl-3-(hydroxymethyl-2-furyl)indazole activation, no synergy with NO); Rattus norvegicus [Lamothe 2004]
- C594D/E525K (loss of activity); Rattus norvegicus [Lamothe 2004]
- C594Y (reduced level of NO and 1-benzyl-3-(hydroxymethyl-2-furyl)indazole activation); Rattus norvegicus [Lamothe 2004]
- D100N/D102G (the mutant shows altered binding of guanylyl cyclase activating protein 1 compared to the wild-type enzyme); Homo sapiens [Peshenko 2008]
- D102A (the mutant shows 70% of wild type activity); Rattus norvegicus [Baskaran 2011a]
- D102E (the mutant shows 32% of wild type activity); Rattus norvegicus [Baskaran 2011a]
- D102N (the mutant shows 20.5% of wild type activity); Rattus norvegicus [Baskaran 2011a]
- D477A (reduced level of NO and 1-benzyl-3-(hydroxymethyl-2-furyl)indazole activation); Rattus norvegicus [Lamothe 2004]
- D477A mutation in beta subunit, mutant does not show a non-competitive mechanism with Mg2+GTPgammaS and Mg2+ATPgammaS that is observed with wild-type enzyme; Rattus norvegicus [Chang 2005]
- D530A (mutation in alpha subunit. Protein levels of the catalytically inactive, non-nucleotide binding mutant a1/b1 are not affected by activator drugs); Homo sapiens [Soemmer 2018]
- DELTAN364 (alpha1 DELTAN364 deletion mutant shows a complete loss of sensitivity towards NO or 3-(5'-hydroxymethyl-2'-furyl)-1-benzylindazole and a slight decrease in basal sGC activity); Homo sapiens [Koglin 2003]
- E138A (the mutant is less responsive to nitric oxide in comparison to the wild type enzyme); Rattus norvegicus [Baskaran 2011b]
- E497K/C566D (mutations within the nucleotide binding site generates rhodopsin-adenylyl cyclase); Catenaria anguillulae [Scheib 2018]
- E525K/C594D mutation in alpha subunit, mutant does not show a non-competitive mechanism with Mg2+GTPgammaS and Mg2+ATPgammaS that is observed with wild-type enzyme; Rattus norvegicus [Chang 2005]
- E75Q/E111Q/E155Q (the mutant shows altered binding of guanylyl cyclase activating protein 1 compared to the wild-type enzyme); Homo sapiens [Peshenko 2008]
- F120A (the mutant shows 73% of wild type activity); Rattus norvegicus [Baskaran 2011a]
- F142Y (L2 H-NOX mutant, shift of the equilibrium of the FeII-NO complex at 20°C exclusively to the 6-coordinate complex); Legionella pneumophila [Boon 2006]
- G114A (the mutant has characteristics similar to the wild type enzyme); Rattus norvegicus [Baskaran 2011b]
- G959A (missense mutation, mutant binds C-type natriuretic peptide on the surface of cells but fails to synthesize cGMP in membrane guanylate cyclase assays. Mutant protein is dephosphorylated and incompletely glycosylated); Homo sapiens [Dickey 2016]
- H105C (heme-deficient mutant, 70 times higher basal sGC activity than wild-type, basal activity is not affected by NO, heme reconstituted mutant regains No activation); Homo sapiens [Martin 2003]
- H105F (the enzyme of heme-free alpha1-subunit/H105F beta1-subunit sGC mutant is not activated by sodium nitroprusside, but by HMR-1766, 1H-[1,2,4]oxidazolol[4,3a]quinoxalin-1-one does not potentiate the activating effect of HMR-1766 in mutant cells, while it does in wild-type cells, binding structure of H105F mutant with HMR-1766, overview); Mus musculus [Zhou 2008a]
- I111A (the mutant has a decreased basal activity and is less responsive to activators in comparison to the wild type enzyme); Rattus norvegicus [Baskaran 2011b]
- I145Y (substitution in the full-length beta-subunit of the sGC heterodimer, does not produce an oxygen-binding enzyme, but impedes the association of NO and destabilizes the NO-heme complex. The tyrosine in the distal heme pocket impedes both the binding and dissociation of the CO ligand. Mutation does not affect stimulatory effect of manganese ion on the activity of the enzyme, thus function of the catalytic domain is not directly affected); Caldanaerobacter subterraneus subsp. tengcongensis [Martin 2006]
- I41A (the mutant is strongly activated by YC-1, nitric oxide and to a lesser extent by protoporphyrin IX); Rattus norvegicus [Baskaran 2011b]
- I734T (substitution in the kinase homology domain linked to Leber congenital amaurosis, prevents binding of both GCAP1-GFP and GCAP2-GFP); Homo sapiens [Peshenko 2015]
- K196E/D264K/T266G (engineering of photoactivated adenylyl cyclase to photoactivated guanylyl cyclase, via mutagenesis of the substrate binding-specific residues in cyclase homology domain. The mutant shows typical BLUF photoreceptor properties); Turneriella parva [Tanwar 2018]
- K237E/D306K/T308G (isoform PAC2, engineering of photoactivated adenylyl cyclase to photoactivated guanylyl cyclase, via mutagenesis of the substrate binding-specific residues in cyclase homology domain. The mutant shows typical BLUF photoreceptor properties); Naegleria gruberi [Tanwar 2018]
- K332E/D400K/T402G (isoform PAC3, engineering of photoactivated adenylyl cyclase to photoactivated guanylyl cyclase, via mutagenesis of the substrate binding-specific residues in cyclase homology domain. The mutant shows typical BLUF photoreceptor properties); Naegleria gruberi [Tanwar 2018]
- L658F (missense mutation, mutant binds C-type natriuretic peptide on the surface of cells but fails to synthesize cGMP in membrane guanylate cyclase assays. Mutant protein is dephosphorylated and incompletely glycosylated); Homo sapiens [Dickey 2016]
- M537N (high level of 1-benzyl-3-(hydroxymethyl-2-furyl)indazole activation); Rattus norvegicus [Lamothe 2004]
- R40A (the mutation results in a drastic decrease not only in basal activity but also in stimulated activity in response to protoporphyrin IX, YC-1, nitric oxide); Rattus norvegicus [Baskaran 2011b]
- R776W (missense mutation, mutant binds C-type natriuretic peptide on the surface of cells but fails to synthesize cGMP in membrane guanylate cyclase assays. Mutant protein is dephosphorylated and incompletely glycosylated); Homo sapiens [Dickey 2016]
- S473A (mutation of potential phosphorylation site, reduces vmax value by 13-55%); Homo sapiens [Otto 2017]
- S473E (mutation of potential phosphorylation site, reduces vmax value by 13-55%); Homo sapiens [Otto 2017]
- S473E/S497E/T500E/S502E/S506E/S510E/T513E (2fold increase of Km value compared to wild-type); Homo sapiens [Otto 2017]
- S487A (mutation of potential phosphorylation site, reduces vmax value by 13-55%); Homo sapiens [Otto 2017]
- S487E (mutation of potential phosphorylation site, reduces vmax value by 13-55%); Homo sapiens [Otto 2017]
- S497A (mutation of potential phosphorylation site, mutation increases Km value about 4fold); Homo sapiens [Otto 2017]
- S497E (mutation of potential phosphorylation site, reduces vmax value by 13-55%); Homo sapiens [Otto 2017]
- S497E/T500E/S502E/S506E/S510E/T513E (mutations in potential phosphorylation sites, about 20% of the activity of phosphorylated wild-type); Homo sapiens [Otto 2017]
- S502A (mutation of potential phosphorylation site, reduces vmax value by 13-55%); Homo sapiens [Otto 2017]
- S502E (mutation of potential phosphorylation site, reduces vmax value by 13-55%); Homo sapiens [Otto 2017]
- S506A (mutation of potential phosphorylation site, reduces vmax value by 13-55%); Homo sapiens [Otto 2017]
- S506E (mutation of potential phosphorylation site, reduces vmax value by 13-55%); Homo sapiens [Otto 2017]
- S510A (mutation of potential phosphorylation site, reduces vmax value by 13-55%); Homo sapiens [Otto 2017]
- S510E (mutation of potential phosphorylation site, reduces vmax value by 13-55%); Homo sapiens [Otto 2017]
- S64A (an alpha1/beta1 sGC mutant, shows resistance to phosphorylation by the cGMP-dependent protein kinase); Rattus norvegicus [Zhou 2008b]
- S64D (an alpha1/beta1 sGC mutant, is less activated by NO in comparison to the wild-type enzyme); Rattus norvegicus [Zhou 2008b]
- T500A (mutation of potential phosphorylation site, reduces vmax value by 13-55%); Homo sapiens [Otto 2017]
- T500E (mutation of potential phosphorylation site, reduces vmax value by 13-55%); Homo sapiens [Otto 2017]
- T513A (mutation of potential phosphorylation site, reduces vmax value by 13-55%); Homo sapiens [Otto 2017]
- T513E (mutation of potential phosphorylation site, reduces vmax value by 13-55%); Homo sapiens [Otto 2017]
- W669A (the mutant is only slightly responsive to the ATP/ANF signal, at about 29% compared to the wild-type enzyme); Mus musculus [Duda 2009]
- W669F (the mutant responds to the ANF/ATP signal like the wild-type ANF-RGC); Mus musculus [Duda 2009]
- W669L (the mutant is only slightly responsive to the ATP/ANF signal, at about 29% compared to the wild-type enzyme); Mus musculus [Duda 2009]
- W708R (substitution in the kinase homology domain linked to Leber congenital amaurosis, prevents binding of both GCAP1-GFP and GCAP2-GFP); Homo sapiens [Peshenko 2015]
- Y140L (yields a protein that no longer binds O2, but still binds NO. Introduction of a tyrosine residue anywhere in the distal pocket that is able to reach an iron-bound O2 is key in stabilization of the FeII-O2 complex, rescuing the mutant); Caldanaerobacter subterraneus subsp. tengcongensis [Vermehren 2006]
- Y708C (missense mutation, mutant binds C-type natriuretic peptide on the surface of cells but fails to synthesize cGMP in membrane guanylate cyclase assays. Mutant protein is dephosphorylated and incompletely glycosylated); Homo sapiens [Dickey 2016]

Subunits:
- 1 * 110000, SDS-PAGE; Bos taurus, Lithobates catesbeianus, Rhinella marina [Hayashi 1991]
- 1 * 112000, SDS-PAGE; Bos taurus [Koch 1991]
- 1 * 115000, SDS-PAGE; Lithobates catesbeianus, Rhinella marina [Hayashi 1991]
- 1 * 60000, SDS-PAGE; Bos taurus [Horio 1991]
- 1 * 72000, SDS-PAGE after removal of carbohydrate residues; Arbacia punctulata [Radany 1983]
- domain structure of a receptor guanylyl cyclase CsGC-YO1, overview; Callinectes sapidus [Zheng 2008]
- domain structure of the receptor guanylyl cyclase CsGC-YO1, CsGC-YO1 contains and extracellular domain, overview; Callinectes sapidus [Zheng 2008]
- each of the catalytic domains alphacat and betacat (expressed in Escherichia coli), form homodimers. Heterodimers are formed when alphacat and betacat are combined; Rattus norvegicus [Winger 2005]
- homology structure modeling of the extracellular domain of GC-C, GC-C structure analysis by NMR and fluorescence emission spectroscopy, overview; Sus scrofa [Lauber 2009]
- isozyme GC-A has a basic topology, which consists of an extracellular ligand binding domain, a short transmembrane region, and an intracellular domain that contains the catalytic guanylate cyclase region, structure and functions of membrane guanylate cyclase isozymes, overview; Homo sapiens [Kuhn 2009]
- isozyme GC-B has a basic topology, which consists of an extracellular ligand binding domain, a short transmembrane region, and an intracellular domain that contains the catalytic guanylate cyclase region, structure and functions of membrane guanylate cyclase isozymes, overview; Homo sapiens [Kuhn 2009]
- isozyme GC-C has a basic topology, which consists of an extracellular ligand binding domain, a short transmembrane region, and an intracellular domain that contains the catalytic guanylate cyclase region, structure and functions of membrane guanylate cyclase isozymes, overview; Homo sapiens [Kuhn 2009]
- isozyme GC-F has a basic topology, which consists of an extracellular ligand binding domain, a short transmembrane region, and an intracellular domain that contains the catalytic guanylate cyclase region, structure and functions of membrane guanylate cyclase isozymes, overview; Homo sapiens [Kuhn 2009]
- isozymes GC-A to GC-G share a basic topology, which consists of an extracellular ligand binding domain, a short transmembrane region, and an intracellular domain that contains the catalytic guanylate cyclase region, structure and functions of membrane guanylate cyclase isozymes, overview; Mus musculus [Kuhn 2009]
- isozymes GC-D, GC-E, to GC-G share a basic topology, which consists of an extracellular ligand binding domain, a short transmembrane region, and an intracellular domain that contains the catalytic guanylate cyclase region, structure and functions of membrane guanylate cyclase isozymes, overview; Homo sapiens [Kuhn 2009]
- structural domains include the extracellular domain, kinase-like domain, and guanylate cyclase domain, molecular modelling, overview; Patiria pectinifera, Asterias amurensis [Nakachi 2008]
- structure molecular modeling of N-terminal domains of GC alpha1 and beta1 subunits; Manduca sexta [Hu 2008]
- structure molecular modeling, overview; Mus musculus [Duda 2009]
- the C-terminal portion of RetGC1 contains its regulatory and catalytic domains; Homo sapiens [Peshenko 2008]
- the dimerization region of beta1 extends over 205 residues of its regulatory and central domains and two discontinous sites of 41 and 30 residues, respectively, facilitate binding of beta1 to the alpha1 subunit of soluble guanylyl cyclase; Homo sapiens [Zhou 2004]
- x * 109000, isozyme RetGC2, SDS-PAGE; Mus musculus [Peshenko 2011]
- x * 112000, isozyme RetGC1, SDS-PAGE; Mus musculus [Peshenko 2011]
- x * 115000, SDS-PAGE; Bos taurus [Rosenzweig 2009]
- x * 120000, SDS-PAGE; Homo sapiens [Arshad 2013]
- x * 130000, SDS-PAGE, x * 50000, recombinant isolated extracellular domain, SDS-PAGE, x * 51300, about, extracellular domain, sequence calculation; Callinectes sapidus [Zheng 2008]
- x * 21500, SDS-PAGE; Blastocladiella emersonii, Catenaria anguillulae [Scheib 2018]
- x * 40000, SDS-PAGE; Ipomoea nil [Szmidt-Jaworska 2008]
- x * 50300, His-tagged SUMO fusion protein, calculated from amino acid sequence; Arabidopsis thaliana [Kwezi 2011]
- x * 70000 + x * 74000, SDS-PAGE; Bos taurus [Russwurm 2005]
- dimer (1 * 72000 + 1 * 80000, SDS-PAGE); Homo sapiens [Koglin 2004]
- dimer (1 * 77000, alpha-subunit, + 1 * 70000, beta-subunit, SDS-PAGE); Homo sapiens [Emmons 2009]
- dimer (1 * 77532, alpha subunit, + 1 * 70500, beta subunit, SDS-PAGE); Bos taurus [Mathis 2008]
- dimer (1 * 79400 + 1 * 74000); Rattus norvegicus [Garbers 1979]
- dimer (1 * 82000 + 1 * 70000, SDS-PAGE); Rattus norvegicus [Waldman 1991]
- dimer (1 * 83000 + 1 * 71000, SDS-PAGE); Homo sapiens [Chhajlani 1989]
- dimer (2 * 130000, SDS-PAGE, 2 * 124000, about, sequence calculation); Asterias amurensis [Nakachi 2008]
- dimer (2 * 72000, SDS-PAGE); Bos taurus [Gerzer 1981]
- dimer (a heterodimer consisting of an alpha- and beta-subunit, the secondary structural model of the sGC beta2 5'-UTR predicts a Y-type pseudoknot); Homo sapiens [Vazquez-Padron 2008]
- dimer (alpha,beta 1 * 73000 + 1 * 70000, SDS-PAGE, soluble form); Homo sapiens [Russwurm 1998]
- dimer (alpha,beta 1 * 74000 + 1 * 69000, SDS-PAGE); Bos taurus [Tomita 1997]
- dimer (alpha1,beta1, 0.9 equivalents of heme per sGC subunit); Homo sapiens [Lee 2000]
- dimer (alpha1beta1, heme moiety is localized in beta1 subunit); Homo sapiens [Martin 2003]
- dimer (catalytic domain, crystal structure, structure analysis and comparison, e.g. of helix alpha1, modelling, overview); Chlamydomonas reinhardtii [Winger 2008]
- dimer (soluble guanylyl cyclase is an obligatory heterodimeric protein composed of one alpha- and one beta-subunit); Homo sapiens [Sharina 2008]
- dimer (structural domains include the extracellular domain, kinase-like domain, and guanylate cyclase domain, molecular modelling, overview); Asterias forbesi [Nakachi 2008]
- dimer (the enzyme is active as a heterodimer of alpha and beta subunits, but probably requires additional components for activity); Homo sapiens, Sus scrofa [Ellis 2008]
- dimer (the soluble guanylyl cyclase forms a heterodimer); Bos taurus [Maron 2009]
- heterodimer; Drosophila melanogaster, Bombyx mori, Caenorhabditis elegans, Apis mellifera, Manduca sexta, Tribolium castaneum, Anopheles gambiae, Drosophila pseudoobscura, Caldanaerobacter subterraneus subsp. tengcongensis, Bos taurus, Lymnaea stagnalis, Homo sapiens, Rattus norvegicus [Vermehren 2006, Mayer 2008, Ribeiro 2010, Seeger 2014, Baskaran 2011b, Allerston 2013, Ghosh 2012, Purohit 2013]
- heterodimer (1 * 38500 + 1 * 19500, gel filtration, homodimers of sGC have also been observed but are not functionally active); Rattus norvegicus [Ma 2010]

References:
[Radany 1983] Radany, E.W.; Gerzer, R.; Garbers, D.L. Purification and characterization of particulate guanylate cyclase from sea urchin spermatozoa (1983), J. Biol. Chem., 258, 8346-8351.
[Gerzer 1981] Gerzer, R.; Hofmann, F.; Schultz, G. Purification of a soluble, sodium-nitroprusside-stimulated guanylate cyclase from bovine lung (1981), Eur. J. Biochem., 116, 479-486.
[Garbers 1979] Garbers, D.L. Purification of soluble guanylate cyclase from rat lung (1979), J. Biol. Chem., 254, 240-243.
[Russwurm 1998] Russwurm, M.; Behrends, S.; Harteneck, C.; Koesling, D. Functional properties of a naturally occurring isoform of soluble guanylyl cyclase (1998), Biochem. J., 335, 125-130.
[Hayashi 1991] Hayashi, F.; Yamazaki, A. Polymorphism in purified guanylate cyclase from vertebrate rod photoreceptors (1991), Proc. Natl. Acad. Sci. USA, 88, 4746-4750.
[Koch 1991] Koch, K.W. Purification and identification of photoreceptor guanylate cyclase (1991), J. Biol. Chem., 266, 8634-8637.
[Chhajlani 1989] Chhajlani, V.; Axelsson, K.; Ahlner, J.; Wikberg, J.E.S. Purification of soluble guanylate cyclase enzyme from human platelets (1989), Biochem. Int., 19, 1039-1044.
[Tomita 1997] Tomita, T.; Tsuyama, S.; Imai, Y.; Kitagawa, T. Purification of bovine soluble guanylate cyclase and ADP-ribosylation on its small subunit by bacterial toxins (1997), J. Biochem., 122, 531-536.
[Horio 1991] Horio, Y.; Murad, F. Purification of guanylyl cyclase from rod outer segments (1991), Biochim. Biophys. Acta, 1133, 81-88.
[Waldman 1991] Waldman, S.A.; Leitman, D.C.; Murad, F. Immunoaffinity purification of soluble guanylyl cyclase (1991), Methods Enzymol., 195, 391-396.
[Koglin 2004] Koglin, M.; Behrends, S. Native human nitric oxide sensitive guanylyl cyclase: purification and characterization (2004), Biochem. Pharmacol., 67, 1579-1585.
[Lamothe 2004] Lamothe, M.; Chang, F.J.; Balashova, N.; Shirokov, R.; Beuve, A. Functional Characterization of Nitric Oxide and YC-1 Activation of Soluble Guanylyl Cyclase: Structural Implication for the YC-1 Binding Site? (2004), Biochemistry, 43, 3039-3048.
[Koglin 2003] Koglin, M.; Behrends, S. A Functional domain of the a1 subunit of soluble guanylyl cyclase is necessary for activation of the enzyme by nitric oxide and YC-1 but is not involved in heme binding (2003), J. Biol. Chem., 278, 12590-12597.
[Martin 2003] Martin, E.; Sharina, I.; Kots, A.; Murad, F. A constitutively activated mutant of human soluble guanylyl cyclase (sGC): Implication for the mechanism of sGC activation (2003), Proc. Natl. Acad. Sci. USA, 100, 9208-9213.
[Lee 2000] Lee, Y.C.; Martin, E.; Murad, F. Human recombinant soluble guanylyl cyclase: expression, purification, and regulation (2000), Proc. Natl. Acad. Sci. USA, 97, 10763-10768.
[Winger 2005] Winger, J.A.; Marletta, M.A. Expression and characterization of the catalytic domains of soluble guanylate cyclase: interaction with the heme domain (2005), Biochemistry, 44, 4083-4090.
[Zhou 2004] Zhou, Z.; Gross, S.; Roussos, C.; Meurer, S.; Muller-Esterl, W.; Papapetropoulos, A. Structural and functional characterization of the dimerization region of soluble guanylyl cyclase (2004), J. Biol. Chem., 279, 24935-24943.
[Chang 2005] Chang, F.J.; Lemme, S.; Sun, Q.; Sunahara, R.K.; Beuve, A. Nitric oxide-dependent allosteric inhibitory role of a second nucleotide binding site in soluble guanylyl cyclase (2005), J. Biol. Chem., 280, 11513-11519.
[Russwurm 2005] Russwurm, M.; Koesling, D. Purification and characterization of NO-sensitive guanylyl cyclase (2005), Methods Enzymol., 396, 492-501.
[Madhani 2006] Madhani, M.; Okorie, M.; Hobbs, A.J.; MacAllister, R.J. Reciprocal regulation of human soluble and particulate guanylate cyclases in vivo (2006), Br. J. Pharmacol., 149, 797-801.
[Inada 2006] Inada, H.; Ito, H.; Satterlee, J.; Sengupta, P.; Matsumoto, K.; Mori, I. Identification of guanylyl cyclases that function in thermosensory neurons of Caenorhabditis elegans (2006), Genetics, 172, 2239-2252.
[Boon 2006] Boon, E.M.; Davis, J.H.; Tran, R.; Karow, D.S.; Huang, S.H.; Pan, D.; Miazgowicz, M.M.; Mathies, R.A.; Marletta, M.A. Nitric oxide binding to prokaryotic homologs of the soluble guanylate cyclase beta1 H-NOX domain (2006), J. Biol. Chem., 281, 21892-21902.
[Martin 2006] Martin, E.; Berka, V.; Bogatenkova, E.; Murad, F.; Tsai, A.L. Ligand selectivity of soluble guanylyl cyclase: effect of the hydrogen-bonding tyrosine in the distal heme pocket on binding of oxygen, nitric oxide, and carbon monoxide (2006), J. Biol. Chem., 281, 27836-27845.
[Vermehren 2006] Vermehren, A.; Langlais, K.K.; Morton, D.B. Oxygen-sensitive guanylyl cyclases in insects and their potential roles in oxygen detection and in feeding behaviors (2006), J. Insect Physiol., 52, 340-348.
[Veltman 2006] Veltman, D.M.; Van Haastert, P.J. Guanylyl cyclase protein and cGMP product independently control front and back of chemotaxing Dictyostelium cells (2006), Mol. Biol. Cell, 17, 3921-3929.
[Zhou 2008a] Zhou, Z.; Pyriochou, A.; Kotanidou, A.; Dalkas, G.; van Eickels, M.; Spyroulias, G.; Roussos, C.; Papapetropoulos, A. Soluble guanylyl cyclase activation by HMR-1766 (ataciguat) in cells exposed to oxidative stress (2008), Am. J. Physiol. Heart Circ. Physiol., 295, H1763-H1771.
[Zhou 2008b] Zhou, Z.; Sayed, N.; Pyriochou, A.; Roussos, C.; Fulton, D.; Beuve, A.; Papapetropoulos, A. Protein kinase G phosphorylates soluble guanylyl cyclase on serine 64 and inhibits its activity (2008), Arterioscler. Thromb. Vasc. Biol., 28, 1803-1810.
[Rosenzweig 2009] Rosenzweig, D.H.; Nair, K.S.; Levay, K.; Peshenko, I.V.; Crabb, J.W.; Dizhoor, A.M.; Slepak, V.Z. Interaction of retinal guanylate cyclase with the alpha subunit of transducin: potential role in transducin localization (2009), Biochem. J., 417, 803-812.
[Winger 2008] Winger, J.A.; Derbyshire, E.R.; Lamers, M.H.; Marletta, M.A.; Kuriyan, J. The crystal structure of the catalytic domain of a eukaryotic guanylate cyclase (2008), BMC Struct. Biol., 8, 42.
[Vazquez-Padron 2008] Vazquez-Padron, R.I.; Pham, S.M.; Mateu, D.; Khan, S.; Aitouche, A. An internal ribosome entry site mediates the initiation of soluble guanylyl cyclase beta2 mRNA translation (2008), FEBS J., 275, 3598-3607.
[Zheng 2008] Zheng, J.; Nakatsuji, T.; Roer, R.D.; Watson, R.D. Studies of a receptor guanylyl cyclase cloned from Y-organs of the blue crab (Callinectes sapidus), and its possible functional link to ecdysteroidogenesis (2008), Gen. Comp. Endocrinol., 155, 780-788.
[Kuhn 2009] Kuhn, M. Function and dysfunction of mammalian membrane guanylyl cyclase receptors: lessons from genetic mouse models and implications for human diseases (2009), Handb. Exp. Pharmacol., 191, 47-69.
[Zhang 2008] Zhang, Q.; Saito, Y.; Naya, N.; Imagawa, K.; Somekawa, S.; Kawata, H.; Takeda, Y.; Uemura, S.; Kishimoto, I.; Nakao, K. The specific mineralocorticoid receptor blocker eplerenone attenuates left ventricular remodeling in mice lacking the gene encoding guanylyl cyclase-A (2008), Hypertens. Res., 31, 1251-1256.
[Usami 2008] Usami, S.; Kishimoto, I.; Saito, Y.; Harada, M.; Kuwahara, K.; Nakagawa, Y.; Nakanishi, M.; Yasuno, S.; Kangawa, K.; Nakao, K. Association of CT dinucleotide repeat polymorphism in the 5-flanking region of the guanylyl cyclase (GC)-A gene with essential hypertension in the Japanese (2008), Hypertens. Res., 31, 89-96.
[Ellis 2008] Ellis, D.Z.; Dismuke, W.M.; Chokshi, B.M. Characterization of soluble guanylate cyclase in NO-induced increases in aqueous humor outflow facility and in the trabecular meshwork (2008), Invest. Ophthalmol. Vis. Sci., 50, 1808-1813.
[Lin 2008] Lin, H.; Cheng, C.F.; Hou, H.H.; Lian, W.S.; Chao, Y.C.; Ciou, Y.Y.; Djoko, B.; Tsai, M.T.; Cheng, C.J.; Yang, R.B. Disruption of guanylyl cyclase-G protects against acute renal injury (2008), J. Am. Soc. Nephrol., 19, 339-348.
[Sharina 2008] Sharina, I.G.; Jelen, F.; Bogatenkova, E.P.; Thomas, A.; Martin, E.; Murad, F. Alpha1 soluble guanylyl cyclase (sGC) splice forms as potential regulators of human sGC activity (2008), J. Biol. Chem., 283, 15104-15113.
[Hu 2008] Hu, X.; Murata, L.B.; Weichsel, A.; Brailey, J.L.; Roberts, S.A.; Nighorn, A.; Montfort, W.R. Allostery in recombinant soluble guanylyl cyclase from Manduca sexta (2008), J. Biol. Chem., 283, 20968-20977.
[Peshenko 2008] Peshenko, I.V.; Olshevskaya, E.V.; Dizhoor, A.M. Binding of guanylyl cyclase activating protein 1 (GCAP1) to retinal guanylyl cyclase (RetGC1). The role of individual EF-hands (2008), J. Biol. Chem., 283, 21747-21757.
[Maron 2009] Maron, B.A.; Zhang, Y.Y.; Handy, D.E.; Beuve, A.; Tang, S.S.; Loscalzo, J.; Leopold, J.A. Aldosterone increases oxidant stress to impair guanylyl cyclase activity by cysteinyl thiol oxidation in vascular smooth muscle cells (2009), J. Biol. Chem., 284, 7665-7672.
[Morton 2008] Morton, D.B.; Stewart, J.A.; Langlais, K.K.; Clemens-Grisham, R.A.; Vermehren, A. Synaptic transmission in neurons that express the Drosophila atypical soluble guanylyl cyclases, Gyc-89Da and Gyc-89Db, is necessary for the successful completion of larval and adult ecdysis (2008), J. Exp. Biol., 211, 1645-1656.
[Schmidtko 2008] Schmidtko, A.; Gao, W.; Koenig, P.; Heine, S.; Motterlini, R.; Ruth, P.; Schlossmann, J.; Koesling, D.; Niederberger, E.; Tegeder, I.; Friebe, A.; Geisslinger, G. cGMP produced by NO-sensitive guanylyl cyclase essentially contributes to inflammatory and neuropathic pain by using targets different from cGMP-dependent protein kinase I (2008), J. Neurosci., 28, 8568-8576.
[Lee 2009] Lee, H.G.; Kim, S.Y.; Kim, d.u..S.; Seo, S.R.; Lee, S.I.; Shin, D.M.; De Smet, P.; Seo, J.T. 1H-[1,2,4]oxadiazolo[4,3-a]quinoxalin-1-one inhibits neurite outgrowth and causes neurite retraction in PC12 cells independently of soluble guanylyl cyclase (2009), J. Neurosci. Res., 87, 269-277.
[Szmidt-Jaworska 2008] Szmidt-Jaworska, A.; Jaworski, K.; Kopcewicz, J. Effect of light on soluble guanylyl cyclase activity in Pharbitis nil seedlings (2008), J. Photochem. Photobiol. B Biol., 93, 9-15.
[Nakachi 2008] Nakachi, M.; Matsumoto, M.; Terry, P.M.; Cerny, R.L.; Moriyama, H. Identification of guanylate cyclases and related signaling proteins in sperm tail from sea stars by mass spectrometry (2008), Mar. Biotechnol., 10, 564-571.
[Duda 2009] Duda, T.; Bharill, S.; Wojtas, I.; Yadav, P.; Gryczynski, I.; Gryczynski, Z.; Sharma, R.K. Atrial natriuretic factor receptor guanylate cyclase signaling: new ATP-regulated transduction motif (2009), Mol. Cell. Biochem., 324, 39-53.
[Maddison 2009] Maddison, L.A.; Lu, J.; Victoroff, T.; Scott, E.; Baier, H.; Chen, W. A gain-of-function screen in zebrafish identifies a guanylate cyclase with a role in neuronal degeneration (2009), Mol. Genet. Genomics, 281, 551-563.
[Mayer 2008] Mayer, B.; Kleschyov, A.L.; Stessel, H.; Russwurm, M.; Munzel, T.; Koesling, D.; Schmidt, K. Inactivation of soluble guanylate cyclase by stoichiometric S-nitrosation (2008), Mol. Pharmacol., 75, 886-891.
[Dhaese 2008b] Dhaese, I.; Vanneste, G.; Sips, P.; Buys, E.S.; Brouckaert, P.; Lefebvre, R.A. Small intestinal motility in soluble guanylate cyclase alpha1 knockout mice: (Jejunal phenotyping of sGCalpha1 knockout mice) (2008), Naunyn Schmiedebergs Arch. Pharmacol., 379, 473-487.
[Lauber 2009] Lauber, T.; Tidten, N.; Matecko, I.; Zeeb, M.; Roesch, P.; Marx, U.C. Design and characterization of a soluble fragment of the extracellular ligand-binding domain of the peptide hormone receptor guanylyl cyclase-C (2009), Protein Eng. Des. Sel., 22, 1-7.
[Mathis 2008] Mathis, K.J.; Emmons, T.L.; Curran, D.F.; Day, J.E.; Tomasselli, A.G. High yield purification of soluble guanylate cyclase from bovine lung (2008), Protein Expr. Purif., 60, 58-63.
[Emmons 2009] Emmons, T.L.; Mathis, K.J.; Shuck, M.E.; Reitz, B.A.; Curran, D.F.; Walker, M.C.; Leone, J.W.; Day, J.E.; Bienkowski, M.J.; Fischer, H.D.; Tomasselli, A.G. Purification and characterization of recombinant human soluble guanylate cyclase produced from baculovirus-infected insect cells (2009), Protein Expr. Purif., 65, 133-139.
[Ma 2010] Ma, X.; Beuve, A.; van den Akker, F. Crystal structure of the signaling helix coiled-coil domain of the beta1 subunit of the soluble guanylyl cyclase (2010), BMC Struct. Biol., 10, 2-2.
[Ribeiro 2010] Ribeiro, M.; Schofield, M.; Kemenes, I.; Benjamin, P.R.; OShea, M.; Korneev, S.A. Atypical guanylyl cyclase from the pond snail Lymnaea stagnalis: cloning, sequence analysis and characterization of expression (2010), Neuroscience, 165, 794-800.
[Baskaran 2011a] Baskaran, P.; Heckler, E.J.; van den Akker, F.; Beuve, A. Aspartate 102 in the heme domain of soluble guanylyl cyclase has a key role in NO activation (2011), Biochemistry, 50, 4291-4297.
[Peshenko 2011] Peshenko, I.V.; Olshevskaya, E.V.; Savchenko, A.B.; Karan, S.; Palczewski, K.; Baehr, W.; Dizhoor, A.M. Enzymatic properties and regulation of the native isozymes of retinal membrane guanylyl cyclase (RetGC) from mouse photoreceptors (2011), Biochemistry, 50, 5590-5600.
[Kwezi 2011] Kwezi, L.; Ruzvidzo, O.; Wheeler, J.I.; Govender, K.; Iacuone, S.; Thompson, P.E.; Gehring, C.; Irving, H.R. The phytosulfokine (PSK) receptor is capable of guanylate cyclase activity and enabling cyclic GMP-dependent signaling in plants (2011), J. Biol. Chem., 286, 22580-22588.
[Seeger 2014] Seeger, F.; Quintyn, R.; Tanimoto, A.; Williams, G.J.; Tainer, J.A.; Wysocki, V.H.; Garcin, E.D. Interfacial residues promote an optimal alignment of the catalytic center in human soluble guanylate cyclase: heterodimerization is required but not sufficient for activity (2014), Biochemistry, 53, 2153-2165.
[Arshad 2013] Arshad, N.; Ballal, S.; Visweswariah, S.S. Site-specific N-linked glycosylation of receptor guanylyl cyclase C regulates ligand binding, ligand-mediated activation and interaction with vesicular integral membrane protein 36, VIP36 (2013), J. Biol. Chem., 288, 3907-3917.
[Baskaran 2011b] Baskaran, P.; Heckler, E.J.; van den Akker, F.; Beuve, A. Identification of residues in the heme domain of soluble guanylyl cyclase that are important for basal and stimulated catalytic activity (2011), PLoS ONE, 6, e26976.
[Allerston 2013] Allerston, C.K.; von Delft, F.; Gileadi, O. Crystal structures of the catalytic domain of human soluble guanylate cyclase (2013), PLoS ONE, 8, e57644.
[Ghosh 2012] Ghosh, A.; Stuehr, D.J. Soluble guanylyl cyclase requires heat shock protein 90 for heme insertion during maturation of the NO-active enzyme (2012), Proc. Natl. Acad. Sci. USA, 109, 12998-13003.
[Purohit 2013] Purohit, R.; Weichsel, A.; Montfort, W.R. Crystal structure of the alpha subunit PAS domain from soluble guanylyl cyclase (2013), Protein Sci., 22, 1439-1444.
[Tanwar 2018] Tanwar, M.; Sharma, K.; Moar, P.; Kateriya, S. Biochemical characterization of the engineered soluble photoactivated guanylate cyclases from microbes expands optogenetic tools (2018), Appl. Biochem. Biotechnol., 185, 1014-1028 .
[Soemmer 2018] Soemmer, A.; Sandner, P.; Behrends, S. BAY 60-2770 activates two isoforms of nitric oxide sensitive guanylyl cyclase Evidence for stable insertion of activator drugs (2018), Biochem. Pharmacol., 147, 10-20 .
[Peshenko 2015] Peshenko, I.V.; Olshevskaya, E.V.; Dizhoor, A.M. Evaluating the role of retinal membrane guanylyl cyclase 1 (RetGC1) domains in binding guanylyl cyclase-activating proteins (GCAPs) (2015), J. Biol. Chem., 290, 6913-6924 .
[Dickey 2016] Dickey, D.M.; Edmund, A.B.; Otto, N.M.; Chaffee, T.S.; Robinson, J.W.; Potter, L.R. Catalytically active guanylyl cyclase B requires endoplasmic reticulum-mediated glycosylation, and mutations that inhibit this process cause dwarfism (2016), J. Biol. Chem., 291, 11385-11393 .
[Otto 2017] Otto, N.M.; McDowell, W.G.; Dickey, D.M.; Potter, L.R. A glutamate-substituted mutant mimics the phosphorylated and active form of guanylyl cyclase-A (2017), Mol. Pharmacol., 92, 67-74 .
[Scheib 2018] Scheib, U.; Broser, M.; Constantin, O.M.; Yang, S.; Gao, S.; Mukherjee, S.; Stehfest, K.; Nagel, G.; Gee, C.E.; Hegemann, P5 Rhodopsin-cyclases for photocontrol of cGMP/cAMP and 2.3 A structure of the adenylyl cyclase domain (2018), Nat. Commun., 9, 2046 .